Htra2: innate immunity interactions
Curated in InnateDB. Organism: Mus musculus.

- Htra2, Diablo and Rnf31 physically associate with Cd40 (physical association). anti bait coimmunoprecipitation, B cell, B-lymphoma cell line, PMID 20614026